MNXR158709: Acetyl Coenzyme A C-Acyltransferase

Reaction: (6Z,9Z,12Z)-octadecatrienoyl-CoA (MNXM1104071) + acetyl-CoA (MNXM1104266) = 3-oxo-(8Z,11Z,14Z)-eicosatrienoyl-CoA (MNXM166236) + CoA (MNXM727276)
Mass and charge balanced.
Compounds:
- (6Z,9Z,12Z)-octadecatrienoyl-CoA (MNXM1104071; chebi:57363), C39H60N7O17P3S, charge -4, SMILES CCCCC/C=C\C/C=C\C/C=C\CCCCC(=O)SCCNC(=O)CCNC(=O)[C@H](O)C(C)(C)COP(=O)([O-])OP(=O)([O-])OC[C@H]1O[C@@H](N2C=NC3=C2N=CN=C3N)[C@H](O)[C@@H]1OP(=O)([O-])[O-]
- acetyl-CoA (MNXM1104266; chebi:57288), C23H34N7O17P3S, charge -4, SMILES CC(=O)SCCNC(=O)CCNC(=O)[C@H](O)C(C)(C)COP(=O)([O-])OP(=O)([O-])OC[C@H]1O[C@@H](N2C=NC3=C2N=CN=C3N)[C@H](O)[C@@H]1OP(=O)([O-])[O-]
- 3-oxo-(8Z,11Z,14Z)-eicosatrienoyl-CoA (MNXM166236; chebi:71481), C41H62N7O18P3S, charge -4, SMILES CCCCC/C=C\C/C=C\C/C=C\CCCCC(=O)CC(=O)SCCNC(=O)CCNC(=O)[C@H](O)C(C)(C)COP(=O)([O-])OP(=O)([O-])OC[C@H]1O[C@@H](N2C=NC3=C2N=CN=C3N)[C@H](O)[C@@H]1OP(=O)([O-])[O-]
- CoA (MNXM727276; chebi:57287), C21H32N7O16P3S, charge -4, SMILES CC(C)(COP(=O)([O-])OP(=O)([O-])OC[C@H]1O[C@@H](N2C=NC3=C2N=CN=C3N)[C@H](O)[C@@H]1OP(=O)([O-])[O-])[C@@H](O)C(=O)NCCC(=O)NCCS

The same reaction in each source database:
- BiGG HMR_3451 (Acetyl Coenzyme A C-Acyltransferase): Acetyl-CoA + Gamma-linolenoyl-CoA = Coenzyme A + 3-oxo-dihomo-gama-linolenoyl-CoA
- BiGG RE2988X (Acetyl Coenzyme A C-Acyltransferase): Acetyl-CoA + Gamma-linolenoyl-CoA = Coenzyme A + 3-oxo-dihomo-gama-linolenoyl-CoA
- VMH HMR_3451: Coenzyme A + 3-oxo-dihomo-gama-linolenoyl-CoA => Acetyl-CoA + gamma-linolenoyl-CoA(4-)
- VMH RE2988X: Coenzyme A + 3-oxo-dihomo-gama-linolenoyl-CoA => Acetyl-CoA + gamma-linolenoyl-CoA(4-)
